Reaction class: C1b-C1x:O1a+*-*+N1y:C1c-C1y; C6a-C5x:O6a+*-*+N1y:C1c+O6a-C1y+O5x; N1a-N1b:*-C5a:C1c-C1y
KEGG reaction class RC03298 (atom-type changes at the reaction centre, the different atoms and the matched atoms)

## Substrate-product pairs
  L-Serine / Nocardicin G

## Reactions
  5 ATP + 3 L-4-Hydroxyphenylglycine + L-Arginine + L-Serine + H2O <=> 5 AMP + 5 Diphosphate + Nocardicin G + L-4-Hydroxyphenylglycyl-L-arginine (R10880)
